salicyl-[non-ribosomal peptide synthase] (cpd43062) in ModelSEED biochemistry

Formed in:
- salicylate-adenylate + holo-[non-ribosomal peptide synthase] <=> AMP + H+ + salicyl-[non-ribosomal peptide synthase] (rxn52332)
- ATP + SALC + holo-[non-ribosomal peptide synthase] <=> PPi + AMP + salicyl-[non-ribosomal peptide synthase] (rxn55101)